Tfr2
Organism: Mus musculus
Protein name: Transferrin receptor protein 2

Ligands in cell-cell communication lists:
Trf: listed by Baccin 2020, CellTalkDB, ConnectomeDB2025, LIANA mouse consensus; inferred from the human pair; secreted ligand; curators' verdict: irrelevant; PMID 30034931, 11027676
Rgma (Repulsive guidance molecule A): listed by ConnectomeDB2025, LIANA mouse consensus; inferred from the human pair; PMID 22728873
Iron: listed by MEBOCOST; metabolite receptor; PMID 27013087, 24847265, 20826723, 18565178, 19729324, 11535534, 24055409, 27169626, 11005792, 20593115, 32621410, 17098454, 11673399, 31707638, 27477597, 11358390, 16932966, 27667161, 32054685, 24644245, 20880062, 26608187, 34199599, 20542038, 25635054, 17241880, 17417667, 17181986, 18094142, 24055163, 26029709, 20133002, 19759876, 21150441, 16158226, 17207112, 15521925, 24284962, 15124225, 15317665, 15893030, 21422745, 22460705, 30186425, 16935854, 11027676, 17042772, 12547237, 24556216, 21864651, 34156073, 33323945, 29434729, 17428703, 23582421, 28978826, 30360575, 30034931, 15701302, 12406888
Tf (Serotransferrin): listed by OmniPath ligrecextra; PMID 11027676